RASL12 (Homo sapiens): relations recorded in Comparative Toxicogenomics Database
This database curates links between chemicals and genes. Its gene-to-gene pairs are inferred by rule, often only because both genes are linked to the same chemical, so the cited papers may not show a direct effect.

RASL12 has its expression controlled by NOG [PMID 27188386].
RASL12 is affected by 17beta-estradiol [PMID 17404688]; 2,3,7,8-tetrachlorodibenzodioxine [PMID 22298810]; 5-aza-2'-deoxycytidine [PMID 23300844]; CGP 52608 [PMID 28238834]; Delta(9)-tetrahydrocannabinol [PMID 29691375]; aristolochic acid A [PMID 33212167]; benzo[a]pyrene [PMID 27901495, 30157460, 32234424]; bis(2-ethylhexyl) phthalate [PMID 31163220]; carbamazepine [PMID 25979313]; cisplatin [PMID 23300844]; diazinon [PMID 22964155]; dorsomorphin [PMID 27188386]; doxorubicin [PMID 29803840]; entinostat [PMID 26272509, 27188386]; ethanol [PMID 31059573]; methylmercury chloride [PMID 28001369]; nickel atom [PMID 25583101]; progesterone [PMID 17404688]; trichostatin A [PMID 24935251, 26272509, 27188386]; triclosan [PMID 30510588]; tungsten molecular entity [PMID 28666766]; urethane [PMID 28818685]; valproic acid [PMID 23179753, 24383497, 24935251, 25979313, 26272509, 27188386 and 1 more]; vorinostat [PMID 26272509, 27188386].
RASL12 is in a complex with RORA.